ketol-acid reductoisomerase (NADP(+))
Rhea reaction RHEA:13493 (part 3 of 3)

Enzyme classification: EC 1.1.1.86, ketol-acid reductoisomerase (NADP(+))
Equation: (2R,3R)-2,3-dihydroxy-3-methylpentanoate + NADP(+) = (S)-2-ethyl-2-hydroxy-3-oxobutanoate + NADPH + H(+)
Left side:
- (2R,3R)-2,3-dihydroxy-3-methylpentanoate: CHEBI:49258; formula C6H11O4, charge -1; SMILES CC[C@@](C)(O)[C@@H](O)C(=O)[O-]
- NADP(+) [NADP(3−)]: CHEBI:58349; formula C21H25N7O17P3, charge -3; SMILES NC(=O)c1ccc[n+]([C@@H]2O[C@H](COP(=O)([O-])OP(=O)([O-])OC[C@H]3O[C@@H](n4cnc5c(N)ncnc54)[C@H](OP(=O)([O-])[O-])[C@@H]3O)[C@@H](O)[C@H]2O)c1
Right side:
- (S)-2-ethyl-2-hydroxy-3-oxobutanoate [(S)-2-acetyl-2-hydroxybutanoate]: CHEBI:49256; formula C6H9O4, charge -1; SMILES CC[C@](O)(C(C)=O)C(=O)[O-]
- NADPH [NADPH(4−)]: CHEBI:57783; formula C21H26N7O17P3, charge -4; SMILES NC(=O)C1=CN([C@@H]2O[C@H](COP(=O)([O-])OP(=O)([O-])OC[C@H]3O[C@@H](n4cnc5c(N)ncnc54)[C@H](OP(=O)([O-])[O-])[C@@H]3O)[C@@H](O)[C@H]2O)C=CC1
- H(+) [hydron]: CHEBI:15378; formula H, charge 1; SMILES [H+]
Reaction SMILES (left to right): CC[C@@](C)(O)[C@@H](O)C(=O)[O-].NC(=O)C1=CC=C[N+]([C@@H]2O[C@H](COP(=O)([O-])OP(=O)([O-])OC[C@H]3O[C@@H](N4C=NC5=C4N=CN=C5N)[C@H](OP(=O)([O-])[O-])[C@@H]3O)[C@@H](O)[C@H]2O)=C1>>CC[C@](O)(C(C)=O)C(=O)[O-].NC(=O)C1=CN([C@@H]2O[C@H](COP(=O)([O-])OP(=O)([O-])OC[C@H]3O[C@@H](N4C=NC5=C4N=CN=C5N)[C@H](OP(=O)([O-])[O-])[C@@H]3O)[C@@H](O)[C@H]2O)C=CC1.[H+]
Status: approved, chemically balanced.
Cross-references: EcoCyc ACETOOHBUTREDUCTOISOM-RXN; MetaCyc ACETOOHBUTREDUCTOISOM-RXN

- Pseudarthrobacter chlorophenolicus (strain ATCC 700700 / DSM 12829 / CIP 107037 / JCM 12360 / KCTC 9906 / NCIMB 13794 / A6) (Arthrobacter chlorophenolicus): ilvC, Ketol-acid reductoisomerase (NADP(+)) (B8HAS8; by sequence model)
- Pseudoalteromonas atlantica (strain T6c / ATCC BAA-1087): ilvC, Ketol-acid reductoisomerase (NADP(+)) (Q15MY4; by sequence model)
- Pseudoalteromonas translucida (strain TAC 125): ilvC, Ketol-acid reductoisomerase (NADP(+)) (Q3IE45; by sequence model)
- Pseudomonas aeruginosa (strain ATCC 15692 / DSM 22644 / CIP 104116 / JCM 14847 / LMG 12228 / 1C / PRS 101 / PAO1): ilvC, Ketol-acid reductoisomerase (NADP(+)) (Q9HVA2; by sequence model)
- Pseudomonas aeruginosa (strain LESB58): ilvC, Ketol-acid reductoisomerase (NADP(+)) (B7V1A6; by sequence model)
- Pseudomonas aeruginosa (strain UCBPP-PA14): ilvC, Ketol-acid reductoisomerase (NADP(+)) (Q02FX9; by sequence model)
- Pseudomonas entomophila (strain DSM 28517 / CCUG 61470 / CECT 7985 / L48): ilvC, Ketol-acid reductoisomerase (NADP(+)) (Q1I4R5; by sequence model)
- Pseudomonas fluorescens (strain ATCC BAA-477 / NRRL B-23932 / Pf-5): ilvC, Ketol-acid reductoisomerase (NADP(+)) (Q4K608; by sequence model)
- Pseudomonas fluorescens (strain Pf0-1): ilvC, Ketol-acid reductoisomerase (NADP(+)) (Q3K6T1; by sequence model)
- Pseudomonas fluorescens (strain SBW25): ilvC, Ketol-acid reductoisomerase (NADP(+)) (C3K225; by sequence model)
- Pseudomonas paraeruginosa (strain DSM 24068 / PA7) (Pseudomonas aeruginosa (strain PA7)): ilvC, Ketol-acid reductoisomerase (NADP(+)) (A6VCE7; by sequence model)
- Pseudomonas putida (strain ATCC 47054 / DSM 6125 / CFBP 8728 / NCIMB 11950 / KT2440): ilvC, Ketol-acid reductoisomerase (NADP(+)) (Q88DZ0; by sequence model)
- Pseudomonas putida (strain ATCC 700007 / DSM 6899 / JCM 31910 / BCRC 17059 / LMG 24140 / F1): ilvC, Ketol-acid reductoisomerase (NADP(+)) (A5W952; by sequence model)
- Pseudomonas putida (strain GB-1): ilvC, Ketol-acid reductoisomerase (NADP(+)) (B0KHU2; by sequence model)
- Pseudomonas putida (strain W619): ilvC, Ketol-acid reductoisomerase (NADP(+)) (B1J2D7; by sequence model)
- Pseudomonas savastanoi pv. phaseolicola (strain 1448A / Race 6) (Pseudomonas syringae pv. phaseolicola (strain 1448A / Race 6)): ilvC, Ketol-acid reductoisomerase (NADP(+)) (Q48N66; by sequence model)
- Pseudomonas syringae pv. syringae (strain B728a): ilvC, Ketol-acid reductoisomerase (NADP(+)) (Q4ZY66; by sequence model)
- Pseudomonas syringae pv. tomato (strain ATCC BAA-871 / DC3000): ilvC, Ketol-acid reductoisomerase (NADP(+)) (Q888N4; by sequence model)
- Psychrobacter arcticus (strain DSM 17307 / VKM B-2377 / 273-4): ilvC, Ketol-acid reductoisomerase (NADP(+)) (Q4FUB6; by sequence model)
- Psychrobacter cryohalolentis (strain ATCC BAA-1226 / DSM 17306 / VKM B-2378 / K5): ilvC, Ketol-acid reductoisomerase (NADP(+)) (Q1QDE6; by sequence model)
- Psychrobacter sp. (strain PRwf-1): ilvC, Ketol-acid reductoisomerase (NADP(+)) (A5WD25; by sequence model)
- Pyrobaculum aerophilum (strain ATCC 51768 / DSM 7523 / JCM 9630 / CIP 104966 / NBRC 100827 / IM2): ilvC, Ketol-acid reductoisomerase (NADP(+)) (Q8ZTE1; by sequence model)
- Pyrobaculum arsenaticum (strain DSM 13514 / JCM 11321 / PZ6): ilvC, Ketol-acid reductoisomerase (NADP(+)) (A4WLK6; by sequence model)
- Pyrobaculum calidifontis (strain DSM 21063 / JCM 11548 / VA1): ilvC, Ketol-acid reductoisomerase (NADP(+)) (A3MX05; by sequence model)
- Pyrobaculum islandicum (strain DSM 4184 / JCM 9189 / GEO3): ilvC, Ketol-acid reductoisomerase (NADP(+)) (A1RRZ8; by sequence model)
- Pyrobaculum neutrophilum (strain DSM 2338 / JCM 9278 / NBRC 100436 / V24Sta) (Thermoproteus neutrophilus): ilvC, Ketol-acid reductoisomerase (NADP(+)) (B1Y9N6; by sequence model)
- Pyrococcus abyssi (strain GE5 / Orsay): ilvC, Ketol-acid reductoisomerase (NADP(+)) (Q9UZ09; by sequence model)
- Pyrococcus furiosus (strain ATCC 43587 / DSM 3638 / JCM 8422 / Vc1): ilvC, Ketol-acid reductoisomerase (NADP(+)) (Q8U2A3; by sequence model)
- Ralstonia nicotianae (strain ATCC BAA-1114 / GMI1000) (Ralstonia solanacearum): ilvC, Ketol-acid reductoisomerase (NADP(+)) (Q8XXN8; by sequence model)
- Ralstonia pickettii (strain 12J): ilvC, Ketol-acid reductoisomerase (NADP(+)) (B2U7S3; by sequence model)
- Renibacterium salmoninarum (strain ATCC 33209 / DSM 20767 / JCM 11484 / NBRC 15589 / NCIMB 2235): ilvC, Ketol-acid reductoisomerase (NADP(+)) (A9WP08; by sequence model)
- Rhizobium etli (strain ATCC 51251 / DSM 11541 / JCM 21823 / NBRC 15573 / CFN 42): ilvC, Ketol-acid reductoisomerase (NADP(+)) (Q2K6M2; by sequence model)
- Rhizobium etli (strain CIAT 652): ilvC, Ketol-acid reductoisomerase (NADP(+)) (B3PT89; by sequence model)
- Rhizobium johnstonii (strain DSM 114642 / LMG 32736 / 3841) (Rhizobium leguminosarum bv. viciae): ilvC, Ketol-acid reductoisomerase (NADP(+)) (Q1MED4; by sequence model)
- Rhizobium leguminosarum bv. trifolii (strain WSM2304): ilvC, Ketol-acid reductoisomerase (NADP(+)) (B5ZVQ5; by sequence model)
- Rhizobium meliloti (strain 1021) (Ensifer meliloti) (Sinorhizobium meliloti): ilvC, Ketol-acid reductoisomerase (NADP(+)) (Q52955; by sequence model)
- Rhizobium rhizogenes (strain K84 / ATCC BAA-868) (Agrobacterium radiobacter): ilvC, Ketol-acid reductoisomerase (NADP(+)) (B9JGH5; by sequence model)
- Rhizorhabdus wittichii (strain DSM 6014 / CCUG 31198 / JCM 15750 / NBRC 105917 / EY 4224 / RW1) (Sphingomonas wittichii): ilvC, Ketol-acid reductoisomerase (NADP(+)) (A5V3W3; by sequence model)
- Rhodococcus erythropolis (strain PR4 / NBRC 100887): ilvC, Ketol-acid reductoisomerase (NADP(+)) (C0ZXM2; by sequence model)
- Rhodococcus jostii (strain RHA1): ilvC, Ketol-acid reductoisomerase (NADP(+)) (Q0S2H3; by sequence model)
- Rhodococcus opacus (strain B4): ilvC, Ketol-acid reductoisomerase (NADP(+)) (C1B2M1; by sequence model)
- Rhodopirellula baltica (strain DSM 10527 / NCIMB 13988 / SH1): ilvC, Ketol-acid reductoisomerase (NADP(+)) (Q7UKY0; by sequence model)
- Rhodopseudomonas palustris (strain ATCC BAA-98 / CGA009): ilvC, Ketol-acid reductoisomerase (NADP(+)) (Q6N869; by sequence model)
- Rhodopseudomonas palustris (strain BisA53): ilvC, Ketol-acid reductoisomerase (NADP(+)) (Q07PJ7; by sequence model)
- Rhodopseudomonas palustris (strain BisB18): ilvC, Ketol-acid reductoisomerase (NADP(+)) (Q211Z6; by sequence model)
- Rhodopseudomonas palustris (strain BisB5): ilvC, Ketol-acid reductoisomerase (NADP(+)) (Q139A2; by sequence model)
- Rhodopseudomonas palustris (strain HaA2): ilvC, Ketol-acid reductoisomerase (NADP(+)) (Q2IUS3; by sequence model)
- Rhodopseudomonas palustris (strain TIE-1): ilvC, Ketol-acid reductoisomerase (NADP(+)) (B3QCW2; by sequence model)
- Rhodospirillum centenum (strain ATCC 51521 / SW): ilvC, Ketol-acid reductoisomerase (NADP(+)) (B6ITR6; by sequence model)
- Rhodospirillum rubrum (strain ATCC 11170 / ATH 1.1.1 / DSM 467 / LMG 4362 / NCIMB 8255 / S1): ilvC, Ketol-acid reductoisomerase (NADP(+)) (Q2RX71; by sequence model)
- Rippkaea orientalis (strain PCC 8801 / RF-1) (Cyanothece sp. (strain PCC 8801)): ilvC, Ketol-acid reductoisomerase (NADP(+)) (B7K0S6; by sequence model)
- Roseiflexus castenholzii (strain DSM 13941 / HLO8): ilvC, Ketol-acid reductoisomerase (NADP(+)) (A7NJH8; by sequence model)
- Roseobacter denitrificans (strain ATCC 33942 / OCh 114) (Erythrobacter sp. (strain OCh 114)) (Roseobacter denitrificans): ilvC, Ketol-acid reductoisomerase (NADP(+)) (Q168N1; by sequence model)
- Rubrobacter xylanophilus (strain DSM 9941 / JCM 11954 / NBRC 16129 / PRD-1): ilvC, Ketol-acid reductoisomerase (NADP(+)) (Q1ARE4; by sequence model)
- Ruegeria pomeroyi (strain ATCC 700808 / DSM 15171 / DSS-3) (Silicibacter pomeroyi): ilvC, Ketol-acid reductoisomerase (NADP(+)) (Q5LTP7; by sequence model)
- Ruegeria sp. (strain TM1040) (Silicibacter sp.): ilvC, Ketol-acid reductoisomerase (NADP(+)) (Q1GE81; by sequence model)
- Ruminiclostridium cellulolyticum (strain ATCC 35319 / DSM 5812 / JCM 6584 / H10) (Clostridium cellulolyticum): ilvC, Ketol-acid reductoisomerase (NADP(+)) (B8I1T8; by sequence model)
- Ruthia magnifica subsp. Calyptogena magnifica: ilvC, Ketol-acid reductoisomerase (NADP(+)) (A1AW99; by sequence model)
- Saccharolobus islandicus (strain L.S.2.15 / Lassen #1) (Sulfolobus islandicus): ilvC, Ketol-acid reductoisomerase (NADP(+)) (C3MQK4; by sequence model)
- Saccharolobus islandicus (strain M.14.25 / Kamchatka #1) (Sulfolobus islandicus): ilvC, Ketol-acid reductoisomerase (NADP(+)) (C3MW82; by sequence model)
- Saccharolobus islandicus (strain M.16.27) (Sulfolobus islandicus): ilvC, Ketol-acid reductoisomerase (NADP(+)) (C3N6C4; by sequence model)
- Saccharolobus islandicus (strain M.16.4 / Kamchatka #3) (Sulfolobus islandicus): ilvC, Ketol-acid reductoisomerase (NADP(+)) (C4KHT9; by sequence model)
- Saccharolobus islandicus (strain Y.G.57.14 / Yellowstone #1) (Sulfolobus islandicus): ilvC, Ketol-acid reductoisomerase (NADP(+)) (C3NET2; by sequence model)
- Saccharolobus islandicus (strain Y.N.15.51 / Yellowstone #2) (Sulfolobus islandicus): ilvC, Ketol-acid reductoisomerase (NADP(+)) (C3NGW2; by sequence model)
- Saccharolobus solfataricus (strain ATCC 35092 / DSM 1617 / JCM 11322 / P2) (Sulfolobus solfataricus): ilvC3, Putative ketol-acid reductoisomerase 3 (Q97X13); ilvC2, Putative ketol-acid reductoisomerase 2 (Q97YJ9); ilvC, Ketol-acid reductoisomerase (NADP(+)) (Q9UWX9; by sequence model)
- Saccharomyces cerevisiae (strain ATCC 204508 / S288c) (Baker's yeast): ILV5, Ketol-acid reductoisomerase, mitochondrial (P06168; physiological direction right-to-left)
- Saccharophagus degradans (strain 2-40 / ATCC 43961 / DSM 17024): ilvC, Ketol-acid reductoisomerase (NADP(+)) (Q21HN0; by sequence model)
- Saccharopolyspora erythraea (strain ATCC 11635 / DSM 40517 / JCM 4748 / NBRC 13426 / NCIMB 8594 / NRRL 2338): ilvC, Ketol-acid reductoisomerase (NADP(+)) (A4FMQ5; by sequence model)
- Salinibacter ruber (strain DSM 13855 / M31): ilvC, Ketol-acid reductoisomerase (NADP(+)) (Q2S0M9; by sequence model)
- Salinispora arenicola (strain CNS-205): ilvC, Ketol-acid reductoisomerase (NADP(+)) (A8M5F9; by sequence model)
- Salinispora tropica (strain ATCC BAA-916 / DSM 44818 / JCM 13857 / NBRC 105044 / CNB-440): ilvC, Ketol-acid reductoisomerase (NADP(+)) (A4X4A5; by sequence model)
- Salmonella agona (strain SL483): ilvC, Ketol-acid reductoisomerase (NADP(+)) (B5EZ33; by sequence model)
- Salmonella arizonae (strain ATCC BAA-731 / CDC346-86 / RSK2980): ilvC, Ketol-acid reductoisomerase (NADP(+)) (A9MJN4; by sequence model)
- Salmonella choleraesuis (strain SC-B67): ilvC, Ketol-acid reductoisomerase (NADP(+)) (Q57HU2; by sequence model)
- Salmonella dublin (strain CT_02021853): ilvC, Ketol-acid reductoisomerase (NADP(+)) (B5FN70; by sequence model)
- Salmonella enteritidis PT4 (strain P125109): ilvC, Ketol-acid reductoisomerase (NADP(+)) (B5QVG7; by sequence model)
- Salmonella gallinarum (strain 287/91 / NCTC 13346): ilvC, Ketol-acid reductoisomerase (NADP(+)) (B5RFS8; by sequence model)
- Salmonella heidelberg (strain SL476): ilvC, Ketol-acid reductoisomerase (NADP(+)) (B4TB09; by sequence model)
- Salmonella newport (strain SL254): ilvC, Ketol-acid reductoisomerase (NADP(+)) (B4SZ22; by sequence model)
- Salmonella paratyphi A (strain AKU_12601): ilvC, Ketol-acid reductoisomerase (NADP(+)) (B5BIS2; by sequence model)
- Salmonella paratyphi A (strain ATCC 9150 / SARB42): ilvC, Ketol-acid reductoisomerase (NADP(+)) (Q5PJZ5; by sequence model)
- Salmonella paratyphi B (strain ATCC BAA-1250 / SPB7): ilvC, Ketol-acid reductoisomerase (NADP(+)) (A9MXE7; by sequence model)
- Salmonella paratyphi C (strain RKS4594): ilvC, Ketol-acid reductoisomerase (NADP(+)) (C0Q2V3; by sequence model)
- Salmonella schwarzengrund (strain CVM19633): ilvC, Ketol-acid reductoisomerase (NADP(+)) (B4TNS6; by sequence model)
- Salmonella typhi: ilvC, Ketol-acid reductoisomerase (NADP(+)) (Q8Z381; by sequence model)
- Salmonella typhimurium (strain LT2 / SGSC1412 / ATCC 700720): ilvC, Ketol-acid reductoisomerase (NADP(+)) (P05989; by sequence model)
- Schizosaccharomyces pombe (strain 972 / ATCC 24843) (Fission yeast): ilv5, Probable ketol-acid reductoisomerase, mitochondrial (P78827)
- Serratia proteamaculans (strain 568): ilvC, Ketol-acid reductoisomerase (NADP(+)) (A8GL54; by sequence model)
- Shewanella amazonensis (strain ATCC BAA-1098 / SB2B): ilvC, Ketol-acid reductoisomerase (NADP(+)) (A1SAS8; by sequence model)
- Shewanella oneidensis (strain ATCC 700550 / JCM 31522 / CIP 106686 / LMG 19005 / NCIMB 14063 / MR-1): ilvC, Ketol-acid reductoisomerase (NADP(+)) (Q8E9D5; by sequence model)
- Shigella boydii serotype 18 (strain CDC 3083-94 / BS512): ilvC, Ketol-acid reductoisomerase (NADP(+)) (B2TU17; by sequence model)
- Shigella boydii serotype 4 (strain Sb227): ilvC, Ketol-acid reductoisomerase (NADP(+)) (Q31UL0; by sequence model)
- Shigella dysenteriae serotype 1 (strain Sd197): ilvC, Ketol-acid reductoisomerase (NADP(+)) (Q329V3; by sequence model)
- Shigella flexneri: ilvC, Ketol-acid reductoisomerase (NADP(+)) (Q7UB34; by sequence model)
- Shigella sonnei (strain Ss046): ilvC, Ketol-acid reductoisomerase (NADP(+)) (Q3YVJ0; by sequence model)
- Shouchella clausii (strain KSM-K16) (Alkalihalobacillus clausii): ilvC, Ketol-acid reductoisomerase (NADP(+)) (Q5WEN2; by sequence model)
- Sinorhizobium fredii (strain NBRC 101917 / NGR234): ilvC, Ketol-acid reductoisomerase (NADP(+)) (C3ME70; by sequence model)
- Sinorhizobium medicae (strain WSM419) (Ensifer medicae): ilvC, Ketol-acid reductoisomerase (NADP(+)) (A6UAW6; by sequence model)
- Slackia exigua (strain ATCC 700122 / DSM 15923 / CIP 105133 / JCM 11022 / KCTC 5966 / S-7): ilvC, Ketol-acid reductoisomerase (NADP(+)) (D0WGK0; by sequence model)
- Sodalis glossinidius (strain morsitans): ilvC, Ketol-acid reductoisomerase (NADP(+)) (Q2NQA9; by sequence model)
- Solibacter usitatus (strain Ellin6076): ilvC, Ketol-acid reductoisomerase (NADP(+)) (Q02CM4; by sequence model)
- Solidesulfovibrio magneticus (strain ATCC 700980 / DSM 13731 / RS-1) (Desulfovibrio magneticus): ilvC, Ketol-acid reductoisomerase (NADP(+)) (C4XSF4; by sequence model)
- Sorangium cellulosum (strain So ce56) (Polyangium cellulosum (strain So ce56)): ilvC, Ketol-acid reductoisomerase (NADP(+)) (A9GW78; by sequence model)
- Sphingopyxis alaskensis (strain DSM 13593 / LMG 18877 / RB2256) (Sphingomonas alaskensis): ilvC, Ketol-acid reductoisomerase (NADP(+)) (Q1GT37; by sequence model)
- Spinacia oleracea (Spinach): AHRI, Ketol-acid reductoisomerase, chloroplastic (Q01292)
- Staphylococcus aureus (strain COL): ilvC, Ketol-acid reductoisomerase (NADP(+)) (Q5HEE5; by sequence model)
- Staphylococcus aureus (strain JH1): ilvC, Ketol-acid reductoisomerase (NADP(+)) (A6U3E1; by sequence model)
- Staphylococcus aureus (strain JH9): ilvC, Ketol-acid reductoisomerase (NADP(+)) (A5IUK2; by sequence model)
- Staphylococcus aureus (strain MRSA252): ilvC, Ketol-acid reductoisomerase (NADP(+)) (Q6GF17; by sequence model)
- Staphylococcus aureus (strain MSSA476): ilvC, Ketol-acid reductoisomerase (NADP(+)) (Q6G7Q2; by sequence model)
- Staphylococcus aureus (strain MW2): ilvC, Ketol-acid reductoisomerase (NADP(+)) (P65153; by sequence model)
- Staphylococcus aureus (strain Mu3 / ATCC 700698): ilvC, Ketol-acid reductoisomerase (NADP(+)) (A7X4M9; by sequence model)
- Staphylococcus aureus (strain Mu50 / ATCC 700699): ilvC, Ketol-acid reductoisomerase (NADP(+)) (P65151; by sequence model)
- Staphylococcus aureus (strain N315): ilvC, Ketol-acid reductoisomerase (NADP(+)) (P65152; by sequence model)
- Staphylococcus aureus (strain NCTC 8325 / PS 47): ilvC, Ketol-acid reductoisomerase (NADP(+)) (Q2FWK4; by sequence model)
- Staphylococcus aureus (strain Newman): ilvC, Ketol-acid reductoisomerase (NADP(+)) (A6QIQ2; by sequence model)
- Staphylococcus aureus (strain USA300 / TCH1516): ilvC, Ketol-acid reductoisomerase (NADP(+)) (A8Z4V9; by sequence model)
- Staphylococcus aureus (strain USA300): ilvC, Ketol-acid reductoisomerase (NADP(+)) (Q2FF68; by sequence model)
- Staphylococcus aureus (strain bovine RF122 / ET3-1): ilvC, Ketol-acid reductoisomerase (NADP(+)) (Q2YUF3; by sequence model)
- Staphylococcus carnosus (strain TM300): ilvC, Ketol-acid reductoisomerase (NADP(+)) (B9DMJ5; by sequence model)
- Staphylococcus epidermidis (strain ATCC 12228 / FDA PCI 1200): ilvC, Ketol-acid reductoisomerase (NADP(+)) (Q8CRQ6; by sequence model)
- Staphylococcus epidermidis (strain ATCC 35984 / DSM 28319 / BCRC 17069 / CCUG 31568 / BM 3577 / RP62A): ilvC, Ketol-acid reductoisomerase (NADP(+)) (Q5HMG0; by sequence model)
- Staphylococcus haemolyticus (strain JCSC1435): ilvC, Ketol-acid reductoisomerase (NADP(+)) (Q4L7T9; by sequence model)
- Staphylococcus saprophyticus subsp. saprophyticus (strain ATCC 15305 / DSM 20229 / NCIMB 8711 / NCTC 7292 / S-41): ilvC, Ketol-acid reductoisomerase (NADP(+)) (Q49Z11; by sequence model)
- Streptococcus gordonii (strain Challis / ATCC 35105 / BCRC 15272 / CH1 / DL1 / V288): ilvC, Ketol-acid reductoisomerase (NADP(+)) (A8AVN4; by sequence model)
- Streptococcus mutans serotype c (strain ATCC 700610 / UA159): ilvC, Ketol-acid reductoisomerase (NADP(+)) (Q8DW43; by sequence model)
- Streptococcus pneumoniae (strain 70585): ilvC, Ketol-acid reductoisomerase (NADP(+)) (C1C5I0; by sequence model)
- Streptococcus pneumoniae (strain ATCC 700669 / Spain 23F-1): ilvC, Ketol-acid reductoisomerase (NADP(+)) (B8ZLL0; by sequence model)
- Streptococcus pneumoniae (strain ATCC BAA-255 / R6): ilvC, Ketol-acid reductoisomerase (NADP(+)) (Q8DR03; by sequence model)
- Streptococcus pneumoniae (strain CGSP14): ilvC, Ketol-acid reductoisomerase (NADP(+)) (B2ILY8; by sequence model)
- Streptococcus pneumoniae (strain Hungary19A-6): ilvC, Ketol-acid reductoisomerase (NADP(+)) (B1I9N6; by sequence model)
- Streptococcus pneumoniae (strain JJA): ilvC, Ketol-acid reductoisomerase (NADP(+)) (C1CCK9; by sequence model)
- Streptococcus pneumoniae (strain P1031): ilvC, Ketol-acid reductoisomerase (NADP(+)) (C1CIU7; by sequence model)
- Streptococcus pneumoniae (strain Taiwan19F-14): ilvC, Ketol-acid reductoisomerase (NADP(+)) (C1CPV5; by sequence model)
- Streptococcus pneumoniae serotype 19F (strain G54): ilvC, Ketol-acid reductoisomerase (NADP(+)) (B5E1Q6; by sequence model)
- Streptococcus pneumoniae serotype 2 (strain D39 / NCTC 7466): ilvC, Ketol-acid reductoisomerase (NADP(+)) (Q04M32; by sequence model)
- Streptococcus pneumoniae serotype 4 (strain ATCC BAA-334 / TIGR4): ilvC, Ketol-acid reductoisomerase (NADP(+)) (Q97SD7; by sequence model)
- Streptococcus sanguinis (strain SK36): ilvC, Ketol-acid reductoisomerase (NADP(+)) (A3CQ86; by sequence model)
- Streptococcus suis (strain 05ZYH33): ilvC, Ketol-acid reductoisomerase (NADP(+)) (A4VXL3; by sequence model)
- Streptococcus suis (strain 98HAH33): ilvC, Ketol-acid reductoisomerase (NADP(+)) (A4W3V8; by sequence model)
- Streptococcus thermophilus: ilvC, Ketol-acid reductoisomerase (NADP(+)) (Q9F0I7; by sequence model)
- Streptococcus thermophilus (strain ATCC BAA-250 / LMG 18311): ilvC, Ketol-acid reductoisomerase (NADP(+)) (Q5M2F2; by sequence model)
- Streptococcus thermophilus (strain ATCC BAA-491 / LMD-9): ilvC, Ketol-acid reductoisomerase (NADP(+)) (Q03IJ9; by sequence model)
- Streptococcus thermophilus (strain CNRZ 1066): ilvC, Ketol-acid reductoisomerase (NADP(+)) (Q5LXV0; by sequence model)
- Streptomyces avermitilis (strain ATCC 31267 / DSM 46492 / JCM 5070 / NBRC 14893 / NCIMB 12804 / NRRL 8165 / MA-4680): ilvC, Ketol-acid reductoisomerase (NADP(+)) (Q59818; by sequence model)
- Streptomyces coelicolor (strain ATCC BAA-471 / A3(2) / M145): ilvC2, Ketol-acid reductoisomerase (NADP(+)) 2 (Q9FBT8; by sequence model); ilvC1, Ketol-acid reductoisomerase (NADP(+)) 1 (Q9Z565; by sequence model)
- Streptomyces griseus subsp. griseus (strain JCM 4626 / CBS 651.72 / NBRC 13350 / KCC S-0626 / ISP 5235): ilvC, Ketol-acid reductoisomerase (NADP(+)) (B1VZ72; by sequence model)
- Stutzerimonas stutzeri (strain A1501) (Pseudomonas stutzeri): ilvC, Ketol-acid reductoisomerase (NADP(+)) (A4VPI6; by sequence model)
- Sulfolobus acidocaldarius (strain ATCC 33909 / DSM 639 / JCM 8929 / NBRC 15157 / NCIMB 11770): ilvC, Ketol-acid reductoisomerase (NADP(+)) (Q4J8K9; by sequence model)
- Sulfurihydrogenibium sp. (strain YO3AOP1): ilvC, Ketol-acid reductoisomerase (NADP(+)) (B2V7F0; by sequence model)
- Sulfurimonas denitrificans (strain ATCC 33889 / DSM 1251) (Thiomicrospira denitrificans (strain ATCC 33889 / DSM 1251)): ilvC, Ketol-acid reductoisomerase (NADP(+)) (Q30T61; by sequence model)
- Sulfurisphaera tokodaii (strain DSM 16993 / JCM 10545 / NBRC 100140 / 7) (Sulfolobus tokodaii): ilvC, Ketol-acid reductoisomerase (NADP(+)) (Q971A9; by sequence model)
- Synechococcus elongatus (strain ATCC 33912 / PCC 7942 / FACHB-805) (Anacystis nidulans R2): ilvC, Ketol-acid reductoisomerase (NADP(+)) (Q31MY7; by sequence model)
- Synechococcus sp. (strain ATCC 27144 / PCC 6301 / SAUG 1402/1) (Anacystis nidulans): ilvC, Ketol-acid reductoisomerase (NADP(+)) (Q5N667; by sequence model)
- Synechococcus sp. (strain CC9311): ilvC, Ketol-acid reductoisomerase (NADP(+)) (Q0IC80; by sequence model)
- Synechococcus sp. (strain CC9605): ilvC, Ketol-acid reductoisomerase (NADP(+)) (Q3ALC5; by sequence model)
- Synechococcus sp. (strain CC9902): ilvC, Ketol-acid reductoisomerase (NADP(+)) (Q3AVC2; by sequence model)
- Synechococcus sp. (strain JA-2-3B'a(2-13)) (Cyanobacteria bacterium Yellowstone B-Prime): ilvC, Ketol-acid reductoisomerase (NADP(+)) (Q2JKN5; by sequence model)
- Synechococcus sp. (strain JA-3-3Ab) (Cyanobacteria bacterium Yellowstone A-Prime): ilvC, Ketol-acid reductoisomerase (NADP(+)) (Q2JXL2; by sequence model)
- Synechococcus sp. (strain RCC307): ilvC, Ketol-acid reductoisomerase (NADP(+)) (A5GRI8; by sequence model)
- Synechococcus sp. (strain WH7803): ilvC, Ketol-acid reductoisomerase (NADP(+)) (A5GMM6; by sequence model)
- Synechocystis sp. (strain ATCC 27184 / PCC 6803 / Kazusa): ilvC, Ketol-acid reductoisomerase (NADP(+)) (P29107; by sequence model)
- Teredinibacter turnerae (strain ATCC 39867 / T7901): ilvC, Ketol-acid reductoisomerase (NADP(+)) (C5BQZ6; by sequence model)
- Thermoanaerobacter pseudethanolicus (strain ATCC 33223 / 39E) (Clostridium thermohydrosulfuricum): ilvC, Ketol-acid reductoisomerase (NADP(+)) (B0KAH3; by sequence model)
- Thermoanaerobacter sp. (strain X514): ilvC, Ketol-acid reductoisomerase (NADP(+)) (B0K0Y0; by sequence model)
- Thermobifida fusca (strain YX): ilvC, Ketol-acid reductoisomerase (NADP(+)) (Q47SB6; by sequence model)
- Thermodesulfovibrio yellowstonii (strain ATCC 51303 / DSM 11347 / YP87): ilvC, Ketol-acid reductoisomerase (NADP(+)) (B5YJT0; by sequence model)
- Thermomicrobium roseum (strain ATCC 27502 / DSM 5159 / P-2): ilvC, Ketol-acid reductoisomerase (NADP(+)) (B9KYS1; by sequence model)
- Thermosynechococcus vestitus (strain NIES-2133 / IAM M-273 / BP-1): ilvC, Ketol-acid reductoisomerase (NADP(+)) (Q8DGR0; by sequence model)
- Thermotoga maritima (strain ATCC 43589 / DSM 3109 / JCM 10099 / NBRC 100826 / MSB8): ilvC, Ketol-acid reductoisomerase (NADP(+)) (Q9WZ20; by sequence model)
- Thermotoga neapolitana (strain ATCC 49049 / DSM 4359 / NBRC 107923 / NS-E): ilvC, Ketol-acid reductoisomerase (NADP(+)) (B9KB98; by sequence model)
- Thermotoga petrophila (strain ATCC BAA-488 / DSM 13995 / JCM 10881 / RKU-1): ilvC, Ketol-acid reductoisomerase (NADP(+)) (A5IJM5; by sequence model)
- Thermotoga sp. (strain RQ2): ilvC, Ketol-acid reductoisomerase (NADP(+)) (B1L8U5; by sequence model)
- Thermus thermophilus (strain ATCC 27634 / DSM 579 / HB8): ilvC, Ketol-acid reductoisomerase (NADP(+)) (Q5SJ03; by sequence model)
- Thermus thermophilus (strain ATCC BAA-163 / DSM 7039 / HB27): ilvC, Ketol-acid reductoisomerase (NADP(+)) (Q72JC8; by sequence model)
- Thioalkalivibrio sulfidiphilus (strain HL-EbGR7): ilvC, Ketol-acid reductoisomerase (NADP(+)) (B8GUB6; by sequence model)
- Thiobacillus denitrificans (strain ATCC 25259 / T1): ilvC, Ketol-acid reductoisomerase (NADP(+)) (Q3SHE4; by sequence model)
- Tolumonas auensis (strain DSM 9187 / NBRC 110442 / TA 4): ilvC, Ketol-acid reductoisomerase (NADP(+)) (C4L8N9; by sequence model)
- Tremblaya princeps: ilvC, Ketol-acid reductoisomerase (NADP(+)) (Q8KTR6; by sequence model)
- Trichlorobacter lovleyi (strain ATCC BAA-1151 / DSM 17278 / SZ) (Geobacter lovleyi): ilvC, Ketol-acid reductoisomerase (NADP(+)) (B3E5X4; by sequence model)
- Trichodesmium erythraeum (strain IMS101): ilvC, Ketol-acid reductoisomerase (NADP(+)) (Q10WP7; by sequence model)
- Trichormus variabilis (strain ATCC 29413 / PCC 7937) (Anabaena variabilis): ilvC, Ketol-acid reductoisomerase (NADP(+)) (Q3MGX7; by sequence model)
- Tropheryma whipplei (strain TW08/27) (Whipple's bacillus): ilvC, Ketol-acid reductoisomerase (NADP(+)) (Q83HI9; by sequence model)
- Tropheryma whipplei (strain Twist) (Whipple's bacillus): ilvC, Ketol-acid reductoisomerase (NADP(+)) (Q83GP6; by sequence model)
- Variovorax paradoxus (strain S110): ilvC, Ketol-acid reductoisomerase (NADP(+)) (C5CYN9; by sequence model)
- Vesicomyosocius okutanii subsp. Calyptogena okutanii (strain HA): ilvC, Ketol-acid reductoisomerase (NADP(+)) (A5CWZ1; by sequence model)
- Vibrio atlanticus (strain LGP32) (Vibrio splendidus (strain Mel32)): ilvC, Ketol-acid reductoisomerase (NADP(+)) (B7VGL9; by sequence model)
- Vibrio cholerae serotype O1 (strain ATCC 39315 / El Tor Inaba N16961): ilvC, Ketol-acid reductoisomerase (NADP(+)) (Q9KVI4; by sequence model)
- Vibrio cholerae serotype O1 (strain ATCC 39541 / Classical Ogawa 395 / O395): ilvC, Ketol-acid reductoisomerase (NADP(+)) (A5F449; by sequence model)
- Vibrio cholerae serotype O1 (strain M66-2): ilvC, Ketol-acid reductoisomerase (NADP(+)) (C3LQ01; by sequence model)
- Vibrio parahaemolyticus serotype O3:K6 (strain RIMD 2210633): ilvC, Ketol-acid reductoisomerase (NADP(+)) (Q87TN4; by sequence model)
- Vibrio vulnificus (strain CMCP6): ilvC, Ketol-acid reductoisomerase (NADP(+)) (Q8DDC8; by sequence model)
- Vibrio vulnificus (strain YJ016): ilvC, Ketol-acid reductoisomerase (NADP(+)) (Q7MQH3; by sequence model)
- Wolinella succinogenes (strain ATCC 29543 / DSM 1740 / CCUG 13145 / JCM 31913 / LMG 7466 / NCTC 11488 / FDC 602W) (Vibrio succinogenes): ilvC, Ketol-acid reductoisomerase (NADP(+)) (Q7M851; by sequence model)
- Xanthobacter versatilis: ilvC, Ketol-acid reductoisomerase (NADP(+)) (A7IFE5; by sequence model)
- Xanthomonas campestris pv. campestris (strain 8004): ilvC, Ketol-acid reductoisomerase (NADP(+)) (Q4UYF7; by sequence model)
- Xanthomonas campestris pv. campestris (strain ATCC 33913 / DSM 3586 / NCPPB 528 / LMG 568 / P 25): ilvC, Ketol-acid reductoisomerase (NADP(+)) (Q8P5L5; by sequence model)
- Xanthomonas campestris pv. campestris (strain B100): ilvC, Ketol-acid reductoisomerase (NADP(+)) (B0RP32; by sequence model)
- Xanthomonas citri pv. citri (strain 306): ilvC, Ketol-acid reductoisomerase (NADP(+)) (Q8PH09; by sequence model)
- Xanthomonas euvesicatoria pv. vesicatoria (strain 85-10) (Xanthomonas campestris pv. vesicatoria): ilvC, Ketol-acid reductoisomerase (NADP(+)) (Q3BPK3; by sequence model)
- Xanthomonas oryzae pv. oryzae (strain KACC10331 / KXO85): ilvC, Ketol-acid reductoisomerase (NADP(+)) (Q5H4C1; by sequence model)
- Xanthomonas oryzae pv. oryzae (strain MAFF 311018): ilvC, Ketol-acid reductoisomerase (NADP(+)) (Q2P757; by sequence model)
- Xanthomonas oryzae pv. oryzae (strain PXO99A): ilvC, Ketol-acid reductoisomerase (NADP(+)) (B2SNG5; by sequence model)
- Xylella fastidiosa (strain 9a5c): ilvC, Ketol-acid reductoisomerase (NADP(+)) (Q9PCF9; by sequence model)
- Xylella fastidiosa (strain Temecula1 / ATCC 700964): ilvC, Ketol-acid reductoisomerase (NADP(+)) (Q87CM2; by sequence model)
- Yersinia enterocolitica serotype O:8 / biotype 1B (strain NCTC 13174 / 8081): ilvC, Ketol-acid reductoisomerase (NADP(+)) (A1JI57; by sequence model)
- Yersinia pestis: ilvC, Ketol-acid reductoisomerase (NADP(+)) (Q8ZAC2; by sequence model)
- Yersinia pestis (strain Pestoides F): ilvC, Ketol-acid reductoisomerase (NADP(+)) (A4TRD9; by sequence model)
- Yersinia pestis bv. Antiqua (strain Angola): ilvC, Ketol-acid reductoisomerase (NADP(+)) (A9R8G1; by sequence model)
- Yersinia pestis bv. Antiqua (strain Antiqua): ilvC, Ketol-acid reductoisomerase (NADP(+)) (Q1CBS1; by sequence model)
- Yersinia pestis bv. Antiqua (strain Nepal516): ilvC, Ketol-acid reductoisomerase (NADP(+)) (Q1CNM0; by sequence model)
- Yersinia pseudotuberculosis serotype I (strain IP32953): ilvC, Ketol-acid reductoisomerase (NADP(+)) (Q66G37; by sequence model)
- Yersinia pseudotuberculosis serotype IB (strain PB1/+): ilvC, Ketol-acid reductoisomerase (NADP(+)) (B2JZH8; by sequence model)
- Yersinia pseudotuberculosis serotype O:1b (strain IP 31758): ilvC, Ketol-acid reductoisomerase (NADP(+)) (A7FD32; by sequence model)
- Yersinia pseudotuberculosis serotype O:3 (strain YPIII): ilvC, Ketol-acid reductoisomerase (NADP(+)) (B1JQ26; by sequence model)
- Zymomonas mobilis subsp. mobilis (strain ATCC 31821 / ZM4 / CP4): ilvC, Ketol-acid reductoisomerase (NADP(+)) (Q9X5F8; by sequence model)

Literature: PMID:27136273, PMID:19362563
